Lipids DolicholMetabolism in Plasmodium falciparum
Subsystem of Plata2010_P_falciparum_iTH366 (BioModels MODEL1007060000), a genome-scale metabolic model of Plasmodium falciparum. It holds 17 reactions and 7 genes.

1. dolichyldiphosphatase, EC 3.6.1.43
   0.1 Dolichol diphosphate + H2O_H2O => 0.1 Dolichol phosphate + H_H + Phosphate_HO4P  (cytosol)
   Genes: MAL8P1_202

2. farnesyltranstransferase, EC 2.5.1.29
   Farnesyl diphosphate + Isopentenyl diphosphate => Geranylgeranyl diphosphate + Diphosphate_HO7P2  (cytosol)
   Genes: PF11_0483

3. Geranylgeranyltranstransferase, EC 2.5.1.81
   Geranylgeranyl diphosphate + Isopentenyl diphosphate => all trans Pentaprenyl diphosphate + Diphosphate_HO7P2  (cytosol)

4. dolichyl-phosphate-mannose-glycolipid_alpha-mannosyltransferase, EC 2.4.1.130
   0.1 Dolichyl phosphate D-mannose + 0.1 alpha-D-Mannosyl)4-beta-D-mannosyl-diacetylchitobiosyldiphosphodolichol => 0.1 Dolichol phosphate + H_H + 0.1 alpha-D-Mannosyl)5-beta-D-mannosyl-diacetylchitobiosyldiphosphodolichol  (cytosol)
   Genes: MAL13P1_210

5. dolichyl-phosphate-mannose-glycolipid_alpha-mannosyltransferase, EC 2.4.1.130
   0.1 Dolichyl phosphate D-mannose + 0.1 alpha-D-Mannosyl)5-beta-D-mannosyl-diacetylchitobiosyldiphosphodolichol => 0.1 Dolichol phosphate + H_H + 0.1 alpha-D-Mannosyl)6-beta-D-mannosyl-diacetylchitobiosyldiphosphodolichol  (cytosol)
   Genes: MAL13P1_210

6. dolichyl-phosphate-mannose-glycolipid_alpha-mannosyltransferase, EC 2.4.1.130
   0.1 Dolichyl phosphate D-mannose + 0.1 alpha-D-Mannosyl)6-beta-D-mannosyl-diacetylchitobiosyldiphosphodolichol => 0.1 Dolichol phosphate + H_H + 0.1 alpha-D-Mannosyl)7-beta-D-mannosyl-diacetylchitobiosyldiphosphodolichol  (cytosol)
   Genes: MAL13P1_210

7. dolichyl-phosphate-mannose-glycolipid_alpha-mannosyltransferase, EC 2.4.1.130
   0.1 Dolichyl phosphate D-mannose + 0.1 alpha-D-Mannosyl)7-beta-D-mannosyl-diacetylchitobiosyldiphosphodolichol => 0.1 Dolichol phosphate + H_H + 0.1 alpha-D-Mannosyl)8-beta-D-mannosyl-diacetylchitobiosyldiphosphodolichol  (cytosol)
   Genes: MAL13P1_210

8. nucleoside-diphosphate_kinase, EC 2.7.4.6
   ATP_C10H12N5O13P3 + UDP_C9H11N2O12P2 <=> ADP_C10H12N5O10P2 + UTP_C9H11N2O15P3  (cytosol)
   Genes: (PF13_0349) or (PFF0275c)

9. nucleoside-diphosphate_kinase, EC 2.7.4.6
   ATP_C10H12N5O13P3 + CDP_C9H12N3O11P2 <=> ADP_C10H12N5O10P2 + CTP_C9H12N3O14P3  (cytosol)
   Genes: (PF13_0349) or (PFF0275c)

10. nucleoside-diphosphate_kinase, EC 2.7.4.6
   ATP_C10H12N5O13P3 + dTDP_C10H13N2O11P2 <=> ADP_C10H12N5O10P2 + dTTP_C10H13N2O14P3  (cytosol)
   Genes: (PF13_0349) or (PFF0275c)

11. nucleoside-diphosphate_kinase, EC 2.7.4.6
   ATP_C10H12N5O13P3 + dGDP_C10H12N5O10P2 <=> ADP_C10H12N5O10P2 + dGTP_C10H12N5O13P3  (cytosol)
   Genes: (PF13_0349) or (PFF0275c)

12. nucleoside-diphosphate_kinase, EC 2.7.4.6
   ATP_C10H12N5O13P3 + dUDP_C9H11N2O11P2 <=> ADP_C10H12N5O10P2 + dUTP_C9H11N2O14P3  (cytosol)
   Genes: (PF13_0349) or (PFF0275c)

13. nucleoside-diphosphate_kinase, EC 2.7.4.6
   ATP_C10H12N5O13P3 + dCDP_C9H12N3O10P2 <=> ADP_C10H12N5O10P2 + dCTP_C9H12N3O13P3  (cytosol)
   Genes: (PF13_0349) or (PFF0275c)

14. nucleoside-diphosphate_kinase, EC 2.7.4.6
   ATP_C10H12N5O13P3 + dADP_C10H12N5O9P2 <=> ADP_C10H12N5O10P2 + dATP_C10H12N5O12P3  (cytosol)
   Genes: (PF13_0349) or (PFF0275c)

15. nucleoside-diphosphate_kinase, EC 2.7.4.6
   ATP_C10H12N5O13P3 + GDP_C10H12N5O11P2 <=> ADP_C10H12N5O10P2 + GTP_C10H12N5O14P3  (cytosol)
   Genes: (PF13_0349) or (PFF0275c)

16. dolichol_kinase, EC 2.7.1.108
   CTP_C9H12N3O14P3 + Dolichol_C15H28O => CDP_C9H12N3O11P2 + Dolichol phosphate + H_H  (cytosol)
   Genes: PFA0485w

17. dolichyl-phosphate_beta-D-mannosyltransferase, EC 2.4.1.83
   Dolichol phosphate + GDP D mannose => GDP_C10H12N5O11P2 + Dolichyl phosphate D mannose  (cytosol)
   Genes: PF11_0427